Increased, tumor growth
Key event 1971, AOP-Wiki

Level of organisation: Organ
Component: process Breast carcinoma (HP:0003002), object BRCA1-A complex (GO:0070531), action increased
Upstream events: Apoptosis; CTL cytotoxic activity disruption
Downstream events: metastatic breast cancer
Taxa (evidence): Homo sapiens (high)
Life stages: Adults (high)
Sex: Mixed (high)

Part of:
- Activation of the AhR leading to metastatic breast cancer (AOP 439, as key event)
- AhR activation leading to cancer progression via immunosuppression (AOP 578, as adverse outcome)

How it works:
Tumor growth refers to the increase in size of a cancer due to the uncontrolled proliferation of cells. The mechanisms have been detailed in Hanahan et al. hallmarks of cancer:
- Initiation: Tumor growth often begins with the initiation of genetic alterations in normal cells. This can result from mutations caused by various factors such as exposure to carcinogens, genetic predisposition, or viral infections.
- Uncontrolled Cell Proliferation: One of the hallmark features of tumor growth is uncontrolled cell division. Initiating mutations in key regulatory genes, such as oncogenes and tumor suppressor genes, disrupt normal cell cycle control, leading to continuous and unregulated cell proliferation. The PI3K/AKT/mTOR pathway regulates cell growth, proliferation, and survival. Mutations in genes like PTEN, a negative regulator of this pathway, can lead to its hyperactivation, promoting tumor growth (Janaku, Paplomatta). The MAPK is involved in cell proliferation, differentiation, and survival. Mutations in genes like BRAF and KRAS can activate this pathway, contributing to uncontrolled cell growth and tumor development (Steelman, Guo).
- Angiogenesis: Tumors require a blood supply for sustained growth. Angiogenesis, the formation of new blood vessels, is induced by the tumor to ensure a nutrient and oxygen supply. Tumor cells release pro-angiogenic factors, promoting the development of a network of blood vessels within and around the tumor (Nishida).
- Metabolic Adaptations: Tumor cells often exhibit altered metabolism, characterized by increased glycolysis even in the presence of oxygen (Warburg effect). This metabolic shift supports the high energy demands of rapidly dividing cells (Pham).
- Tumor Microenvironment: Tumor growth involves interactions with the surrounding microenvironment, including stromal cells, immune cells, and the extracellular matrix. Tumor cells can influence their microenvironment to promote their survival and expansion. Fibroblasts transform into cancer associated fibroblasts to support tumor growth by producing growth factors and promoting angiogenesis (Asif).
- Immune Evasion: Malignant tumors can develop mechanisms to evade the immune system. This may involve downregulation of antigens, inhibitory signals to immune cells, or the recruitment of immunosuppressive cells, allowing the tumor to escape immune detection and attack (Hiam).
- Invasion and Metastasis: Malignant tumors can invade nearby tissues and, in advanced stages, metastasize to distant organs. Invasion involves the penetration of tumor cells into surrounding tissues, while metastasis is the spread of cancer cells to other parts of the body via the bloodstream or lymphatic system.
- Tumor Dormancy: In some cases, tumor growth may enter a state of dormancy, where the proliferation of cancer cells is temporarily halted. Dormant tumors can later resume growth, posing challenges in terms of early detection and treatment (Endo).
Detailed here are key molecular mechanisms associated with breast tumor growth (Hanahan):
- Genetic Mutations: Genetic alterations in key oncogenes (e.g., HER2, MYC, PIK3CA) promote cell proliferation whereas mutations in tumor suppressor genes (e.g., TP53, BRCA1, BRCA2) remove inhibitory controls on cell growth. (Knudson)
- Hormone Receptor Signaling: ER-positive breast cancers (70% of cancers) respond to estrogen stimulation, promoting cell proliferation. Endocrine therapies targeting ER signaling are effective in treating these cancers (Elikatkin).
- HER2/Neu overexpression : Amplification or overexpression of the human epidermal growth factor receptor 2 (HER2) promotes cell growth and survival (Slamon, Elikatkin).
- PI3K/AKT/mTOR Pathway Activation: Mutations in the PIK3CA gene or activation of PI3K signaling pathway promotes cell survival and proliferation. Phosphoinositide 3-kinase (PI3K) activation leads to downstream signaling through AKT and mTOR, promoting cell growth and protein synthesis (Janku, Paplomata)
- MAPK pathway: This pathway is involved in cell proliferation, differentiation, and survival. Mutations in this pathway can also contribute to breast cancer development (Steelman).
- Cell Cycle Regulation: Dysregulation of cyclin-dependent kinase (CDK) and cyclin complexes controls the cell cycle progression. Inactivation of the p16 tumor suppressor and retinoblastoma protein (pRB) pathway contributes to uncontrolled cell cycle progression (Witkiewicz).
- Apoptosis Evasion: Overexpression of anti-apoptotic proteins (e.g., Bcl-2, Bcl-xL) inhibits programmed cell death. Mutations or inactivation of pro-apoptotic proteins (e.g., p53) hinders apoptotic responses.
- Angiogenesis Stimulation: Vascular endothelial growth factor (VEGF) and its receptors stimulate angiogenesis, ensuring a blood supply for tumor growth. Hypoxia-inducible factor 1-alpha (HIF-1α) activates angiogenic responses in low-oxygen conditions.
- Epithelial-Mesenchymal Transition (EMT): Downregulation of adhesion molecules (e.g., E-cadherin) leads to increased cell mobility. Acquisition of mesenchymal characteristics enhances the ability of tumor cells to invade surrounding tissues (Drasin).
- Extracellular Matrix (ECM) Remodeling: Overexpression of MMPs facilitates ECM degradation, enabling tumor invasion.
- Metastasis Formation: Tumor cells invade surrounding tissues and enter blood or lymphatic vessels. Ability of tumor cells to survive in the bloodstream. Tumor cells exit circulation, invade distant tissues, and establish secondary tumors.

How it is measured or detected:
Many different assays can be used to measure tumor growth directly:
- Clinical measurement and palpation
- Histopathology with fluorescence imaging, dyes or weight
- Serum Biomarkers
- Imagery using caliper measurement on Magnetic Resonance Imaging (MRI), Computed Tomography (CT), Positron Emission Tomography (PET), or ultrasound can provide detailed images for volume calculation.
- Positron Emission Tomography (PET) Imaging : measurement of metabolic activity using radioactive tracers.
- In vivo models: xenograft tumor models, orthotopic models, genetically engineered mouse models
Indirect assays can also be used:
- Bioluminescence Imaging (BLI): Measurement of light emitted by luciferase-expressing tumor cells.
- Flow Cytometry: Quantification of tumor cells based on DNA content.
- Cell Proliferation Assays (MTT/MTS, BrdU)
- Colony formation

Taxonomic applicability:
Human, mice

References:
Asif PJ, Longobardi C, Hahne M, Medema JP. The Role of Cancer-Associated Fibroblasts in Cancer Invasion and Metastasis. Cancers (Basel). 2021 Sep 21;13(18):4720. doi: 10.3390/cancers13184720. PMID: 34572947; PMCID: PMC8472587.
Witkiewicz AK, Knudsen ES. Retinoblastoma tumor suppressor pathway in breast cancer: prognosis, precision medicine, and therapeutic interventions. Breast Cancer Res. 2014 May 7;16(3):207. doi: 10.1186/bcr3652. PMID: 25223380; PMCID: PMC4076637.
Eliyatkın N, Yalçın E, Zengel B, Aktaş S, Vardar E. Molecular Classification of Breast Carcinoma: From Traditional, Old-Fashioned Way to A New Age, and A New Way. J Breast Health. 2015 Apr 1;11(2):59-66. doi: 10.5152/tjbh.2015.1669. PMID: 28331693; PMCID: PMC5351488.
Phan LM, Yeung SC, Lee MH. Cancer metabolic reprogramming: importance, main features, and potentials for precise targeted anti-cancer therapies. Cancer Biol Med. 2014 Mar;11(1):1-19. doi: 10.7497/j.issn.2095-3941.2014.01.001. PMID: 24738035; PMCID: PMC3969803.
Nishida N, Yano H, Nishida T, Kamura T, Kojiro M. Angiogenesis in cancer. Vasc Health Risk Manag. 2006;2(3):213-9. doi: 10.2147/vhrm.2006.2.3.213. PMID: 17326328; PMCID: PMC1993983.
Drasin, D.J., Robin, T.P. & Ford, H.L. Breast cancer epithelial-to-mesenchymal transition: examining the functional consequences of plasticity. Breast Cancer Res 13, 226 (2011). https://doi.org/10.1186/bcr3037
Paplomata E, O'Regan R. The PI3K/AKT/mTOR pathway in breast cancer: targets, trials and biomarkers. Ther Adv Med Oncol. 2014 Jul;6(4):154-66. doi: 10.1177/1758834014530023. PMID: 25057302; PMCID: PMC4107712.
Guo YJ, Pan WW, Liu SB, Shen ZF, Xu Y and Hu LL: ERK/MAPK signalling pathway and tumorigenesis (Review). Exp Ther Med 19: 1997-2007, 2020
Hiam-Galvez, K.J., Allen, B.M. & Spitzer, M.H. Systemic immunity in cancer. Nat Rev Cancer 21, 345–359 (2021). https://doi.org/10.1038/s41568-021-00347-z
Endo H, Inoue M. Dormancy in cancer. Cancer Sci. 2019 Feb;110(2):474-480. doi: 10.1111/cas.13917. Epub 2019 Jan 11. PMID: 30575231; PMCID: PMC6361606.
Slamon, D. J., Godolphin, W., Jones, L. A., Holt, J., Wong, S. G., Keith, D. E., ... & McGuire, W. L. (1989). Studies of the HER-2/neu proto-oncogene in human breast and ovarian cancer. Science (New York, N.Y.), 248(4960), 787-792. https://pubmed.ncbi.nlm.nih.gov/2470152/
Hanahan, D., & Weinberg, R. A. (2000). The hallmarks of cancer. Cell, 100(1), 57-70. https://www.ncbi.nlm.nih.gov/pmc/articles/PMC5446472/
Knudson, A. G. (2000). Two-hit hypothesis for inherited breast cancer: an update. Carcinogenesis, 21(3), 439-448. https://pubmed.ncbi.nlm.nih.gov/9212799/
Janku, F., Yap, T. A., & Westin, J. (2018). Targeting the PI3K pathway in human cancer: rationale and emerging clinical landscapes. Journal of Clinical Oncology, 36(15), 1550-1562. https://pubmed.ncbi.nlm.nih.gov/29508857/
Steelman, L. S., Chappell, W. P., deCarvalho, T. B., Lowe, S., & Davies, M. (2004. Ras/Raf/MEK/